# PRKCE (protein kinase C epsilon)

Organism: Bos taurus
Source: PhosphoSitePlus kinase-substrate dataset
Notation: residue and position, then seven residues on each side, with modifiable residues in lower case

Substrates (2):
- TNNI3 (troponin I3, cardiac type): S44 AKKKSKIsAsRKLQL (in vitro, human kinase); S46 KKSKIsAsRKLQLKT (in vitro, human kinase); S79 GEKGRALsTRCQPLE in Troponin (in vitro, human kinase); T145 RGKFKRPtLRRVRIS in Troponin (in vitro, human kinase)
- TNNT2 (troponin T2, cardiac type): S195 KAQtERKsGKRQtER in Troponin (in vitro, human kinase); T191 GYIQKAQtERKsGKR in Troponin (in vitro, human kinase); T200 RKsGKRQtEREKKKK in Troponin (in vitro, human kinase); T281 TRGKAKVtGRWK___ (in vitro, human kinase)
